retinal cell homeostasis enabled by rpgrip1(D.rerio)
Organism: Danio rerio
Type: Gene Ontology causal activity model
Gene products: rpgrip1

Activities:
1. activity of rpgrip1 [PMID 34209942]
   is causally upstream of or within retina homeostasis [PMID 34209942]